ethanolaminium(1+) (Homo sapiens): relations recorded in HumanCyc
These relations were computed from reaction records, so a cited paper may support only one of the underlying steps.

ethanolaminium(1+) is produced from N-(octadecanoyl)ethanolamine; O-phosphonatoethanaminium(1-) [PMID 15175005]; linoleoyl ethanolamide; oleoyl ethanolamide; palmitoyl ethanolamide.